Curated chemical-gene interactions, Comparative Toxicogenomics Database
Organism: Hemidactylus flaviviridis

Interactions in context:
- the compound inhibits the reaction [Histamine affects the reaction [FSHB protein results in increased chemical synthesis of Testosterone]] (PMID 17641291)

Compound: Pyrilamine (MeSH D011738)
